Candidate Homo sapiens genes, from OCR of the figure and alias matching: ITGA6, RRAS2, PFN2, ITGA1, ANAPC2, WEE1, PSMB8, NRAS, ACTN4, CHEK1, FGF1, MCM6, MYH14, MGST1, ADH7, CYP2E1, UGT2A1, GSTK1, NR1H3, NR5A2, HNF4A, GSTM3, RXRG

Caption: Functions related to hepatic cultures.Subgraphs of a hepatocyte response network induced by genes annotated with MSigDB gene sets. (Top Left) (KEGG) Regulation of Actin Cytoskeleton, (Top Right) (REACTOME) Cell Cycle Checkpoints, (Bottom Left) (REACTOME) Nuclear Receptor Transcription Pathway, and (Bottom Right) (KEGG) Drug Metabolism Cytochrome P450. Red and green nodes indicate up- and down-regulation, respectively, of individual genes in collagen sandwich versus hepatocyte monolayer tissue cultures. Darker node color indicates higher perturbation in either direction, as indicated by the legend on the left.
Paper: Network-based functional enrichment. Christopher L  Poirel, et al. BMC Bioinformatics. 2011;12(Suppl 13):S14-S14. PMC3278830, F3
Pathway figure: Functions related to hepatic cultures.Subgraphs of a hepatocyte response network induced by genes annotated with MSigDB gene sets
